2'-hydroxy-2-ketospirilloxanthin (cpd31733) in ModelSEED biochemistry

formula C42H58O4, charge 0, mass 626.918; SMILES COC(C)(C)C(=O)/C=C/C(C)=C/C=C/C(C)=C/C=C/C(C)=C/C=C/C=C(C)/C=C/C=C(C)/C=C/C=C(C)/C=C/C(O)C(C)(C)OC; InChIKey UMEYQXNKNUVLNE-YDDLGYPNSA-N

Synonyms: (3E,3'E)-2'-hydroxy-1,1'-dimethoxy-3,3',4,4'-tetradehydro-1,1',2,2'-tetrahydro-psi,psi-caroten-2-one; 2'-hydroxy-2-oxospirilloxanthin; 2-hydroxy-2'-oxospirilloxanthin

MetaCyc CPD-16863; ChEBI 91229

Formed in:
- O2 + 2 H+ + 2-Ketospirilloxanthin + 2 Reduced-ferredoxins <=> H2O + 2 Oxidized-ferredoxins + 2'-hydroxy-2-ketospirilloxanthin (rxn45287)
- O2 + 2 H+ + 2-Ketospirilloxanthin + 2 reduced [2Fe-2S]-[ferredoxin] <=> H2O + 2'-hydroxy-2-ketospirilloxanthin + 2 oxidized [2Fe-2S]-[ferredoxin] (rxn52796)
Consumed in:
- O2 + 2 H+ + 2 Reduced-ferredoxins + 2'-hydroxy-2-ketospirilloxanthin <=> H2O + 2 Oxidized-ferredoxins + 2',2'-dihydroxy-2-ketospirilloxanthin (rxn44942)
- O2 + 2 H+ + 2'-hydroxy-2-ketospirilloxanthin + 2 reduced [2Fe-2S]-[ferredoxin] <=> H2O + 2',2'-dihydroxy-2-ketospirilloxanthin + 2 oxidized [2Fe-2S]-[ferredoxin] (rxn52797)